The Pardaxin (Pardaxin) Family (TC 1.A.66)

Transporter Classification Database family. Class 1: Channels/Pores; subclass 1.A: α-Type Channels.

Lipopolysaccharide (LPS), the major constituent of the outer membrane of Gram-negative bacteria, is an important element against permeability of bactericidal agents, including antimicrobial peptides. Pardaxins (Pa1, Pa2, Pa3, and Pa4) comprise a group of pore-forming bactericidal peptides found in the mucous glands of sole fishes. They have shark-repellent and surfactant properties. Despite having a low net positive charge, pardaxins (possibly tetramers) contain a broad spectrum of antibacterial activities. Bhunia et al., (2010) reported the first three-dimensional structure of Pa4 bound to LPS micelles. The binding kinetics of Pa4 with LPS was estimated, and LPS/Pa4 interactions were characterized by a number of biophysical methods. In the LPS-Pa4 complex, Pa4 adopts a unique helix-turn-helix conformation resembling a 'horseshoe.' Interestingly, the LPS-bound structure of Pa4 shows striking differences from the structures determined in lipid micelles or organic solvents. Saturation transfer difference NMR identified residues of Pa4 that are intimately associated with LPS micelles. The results provide mechanistic insights into the outer membrane permeabilization by pardaxin.